Organism: Mus musculus

Ligands in cell-cell communication lists:
1. Clec1b (C-type lectin domain family 1 member B): listed by LIANA mouse consensus
2. Clec2d (C-type lectin domain family 2 member D): listed by CellChatDB v2; CLEC signalling; cell-cell contact; PMID 24223577
3. Clec2e (C-type lectin domain family 2 member E): listed by CellChatDB v2; CLEC signalling; cell-cell contact; PMID 24223577
4. Clec2f (C-type lectin domain family 2 member F): listed by CellChatDB v2; CLEC signalling; cell-cell contact; PMID 24223577
5. Clec2g (C-type lectin domain family 2 member G): listed by CellChatDB v2; CLEC signalling; cell-cell contact; PMID 24223577
6. Clec2h (C-type lectin domain family 2 member H): listed by CellChatDB v2; CLEC signalling; cell-cell contact; PMID 24223577
7. Clec2i (C-type lectin domain family 2 member I): listed by CellChatDB v2; CLEC signalling; cell-cell contact; PMID 24223577

Receptor: Klrb1a
Protein name: Killer cell lectin-like receptor subfamily B member 1A